MIR6825 (Homo sapiens): relations recorded in Comparative Toxicogenomics Database

MIR6825 is affected by aflatoxin B1 [PMID 30157460]; chromium(6+) [PMID 35101437].